Pathway figure: Secretory pathway with a focus on the SNARE‐mediated fusion by the quaternary complex of sec22b, syntaxin‐5, bet1 and GOSR2
Paper: The Genotypic and Phenotypic Spectrum of GOSR2 Mutations: Clinical and Pathophysiological Insights. Sjoukje S. Polet, et al. J Inherit Metab Dis. 2025 Nov 20;48(6). PMC12631098, F2
Text mining of the figure suggests these Homo sapiens genes: GOSR2, SNAR-E, BET1, SEC22B

Caption: Overview of the secretory pathway with a focus on the SNARE‐mediated fusion by the quaternary complex of sec22b, syntaxin‐5, bet1 and GOSR2. The secretory pathway begins as COP‐II vesicles transport cargo from the endoplasmic reticulum (ER) to the ER‐Golgi intermediate compartment (ERGIC). In the ERGIC, vesicles merge with others before proceeding toward the Golgi apparatus. To fuse with the cis‐Golgi, this process requires a SNARE‐mediated fusion mechanism. Specifically, a quaternary SNARE complex, composed of Sec22b, Syntaxin‐5 (Stx5), Bet1, and GOSR2, facilitates this fusion. Proteins that are not yet ready for Golgi processing are redirected back by COP‐I vesicles through the retrograde transport pathway. SNARE proteins, such as GOSR2, can also enter this recycling pathway as needed. As vesicles progress through the medial and trans‐Golgi regions, they are directed into one of three pathways: regulated secretion, constitutive secretion, or endosomal transport. Notably, GOSR2 levels decrease from the cis‐Golgi toward the trans‐Golgi, suggesting that GOSR2 is primarily active in transport from the ERGIC to the cis‐Golgi site. Created in BioRender by Polet S (https://BioRender.com/uuuxy6v)
